JNJ 10397049
Rattus norvegicus, Comparative Toxicogenomics Database, MeSH C524573

JNJ 10397049 results in decreased expression of protein:
- Fshb, Lhb (PMID 17638707)

Interactions in context:
- [1-(2-methylbenzoxazol-6-yl)-3-(1,5)naphthyridin-4-yl urea co-treated with JNJ 10397049] results in decreased expression of FSHB protein (PMID 17638707)
- JNJ 10397049 inhibits the reaction [HCRT protein results in increased expression of HCRTR2 mRNA] (PMID 22749989)
- JNJ 10397049 binds to and results in decreased activity of HCRTR2 protein (PMID 17638707)
- [1-(2-methylbenzoxazol-6-yl)-3-(1,5)naphthyridin-4-yl urea co-treated with JNJ 10397049] results in decreased expression of LHB protein (PMID 17638707)
